MNXR159967: O antigen group O:45 flippase

Reaction: Cytoplasmic O antigen group O:45 repeat unit on undecaprenyl diphosphate carrier (MNXM1094382) [side 1] = Cytoplasmic O antigen group O:45 repeat unit on undecaprenyl diphosphate carrier (MNXM1094382) [side 2]
Mass and charge balanced. Transport between compartments.
Compounds:
- Cytoplasmic O antigen group O:45 repeat unit on undecaprenyl diphosphate carrier (MNXM1094382; biggM:udcdpglcnac_b1_3_gal_a1_2_fuc_b1_4_rib_a1_3_fucac_b1_4_glc)

The same reaction in each source database:
- BiGG OA45F (O antigen group O:45 flippase): Cytoplasmic O antigen group O:45 repeat unit on undecaprenyl diphosphate carrier [periplasm] = Cytoplasmic O antigen group O:45 repeat unit on undecaprenyl diphosphate carrier [cytosol]
